A KEGG ortholog group

Pathways:
* Ribosome (map03010)

This ortholog is large subunit ribosomal protein aL48.
KEGG ortholog K29200
Symbol: RP-L48a, rpl48a
